Caption: Scheme of ammonium assimilation into amides and amino acids. The first step of [15N]ammonium entry is into the Gln-amide group by GS. Then GOGAT transfers the 15N amide group of Gln to the 2-oxoglutarate position yielding one [2-15N]Glu and one Glu. AS catalyzes Asn formation from Asp using either the Gln-amide group or ammonium. AAT, Asp aminotransferase (EC 2.6.1.1); GGAT, Glu:glyoxylate aminotransferase; AZA, GOGAT inhibitor; MSO, GS inhibitor.
Paper: Glutamine Synthetase-Glutamate Synthase Pathway and Glutamate Dehydrogenase Play Distinct Roles in the Sink-Source Nitrogen Cycle in Tobacco. Céline Masclaux-Daubresse, et al. Plant Physiol. 2006 Feb;140(2):444-456. PMC1361315, Figure 6
Pathway figure: Scheme of ammonium assimilation into amides and amino acids
